ABRA
Organism: Homo sapiens
Identifier: Q8N0Z2
Protein name: Actin-binding Rho-activating protein

Regulation collected from pathway and interaction resources:
- HAND2 (Heart- and neural crest derivatives-expressed protein 2) induces transcription of ABRA [GOA; PMID 24161931]
- Binding partners, no direction known: ACTB [HINT, HPRD; PMID 11983702, 33961781]; ACTC1 [HINT, HPRD; PMID 11983702, 33961781]

Intercellular roles and location: intracellular